MNXR201191: reaction in the MetaNetX namespace

Reaction: mandelate (MNXM726678) + O2 (MNXM735438) = H2O2 (MNXM732620) + phenylglyoxylate (MNXM764)
Mass and charge balanced.
Compounds:
- mandelate (MNXM726678; chebi:25147), C8H7O3, charge -1, SMILES O=C([O-])C(O)C1=CC=CC=C1
- O2 (MNXM735438; chebi:15379), O2, charge 0, SMILES O=O
- H2O2 (MNXM732620; chebi:16240), H2O2, charge 0, SMILES [H]OO[H]
- phenylglyoxylate (MNXM764; chebi:36656), C8H5O3, charge -1, SMILES O=C([O-])C(=O)C1=CC=CC=C1

The same reaction in each source database:
- Rhea 68968: mandelate + O2 = phenylglyoxylate + H2O2
